Pathway figure: Hedgehog (HH) signaling pathway and its related regulators, target genes and current therapeutic landscape
Paper: Hedgehog signaling in gastrointestinal carcinogenesis and the gastrointestinal tumor microenvironment. Jinghui Zhang, et al. Acta Pharm Sin B. 2021 Mar;11(3):609-620. PMC7982428, F1
Candidate Homo sapiens genes, from OCR of the figure and alias matching: GPC3, BOC, WIF1, GPC5, GAS1, GRK2, SMO, ITCH, CUL3, RAB23, SUFU, GLI1, GLI3, GLI2, KIF7, EGF, KRAS, BRAF, CTNNB1, LEF1, ABCG2, HIP1, BCL2, BMI1, CCND1, FOXM1, CD44

Caption: The Hedgehog (HH) signaling pathway and its related regulators, target genes and current therapeutic landscape. The coreceptors for HH include cell adhesion molecule-related/downregulated by oncogenes (CDO), brother of CDO (BOC), growth arrest-specific 1 (GAS1), glypican 3 (GPC3) and glypican 5 (GPC5). Wingless/Integrated (WNT) inhibitory factor-1 (WIF1) affects HH signaling via CDO, BOC or GPC5. The function of Smoothened (SMO) needs β-arrestin 2 (βArr2) and G protein-coupled receptor kinase 2 (GRK2). Suppressor of Fused (SUFU)/KIF7 is involved in the processing of glioma-associated oncogene homologue (GLI) molecules. Other negative regulators of GLI molecules include RAB23, protein kinase A (PKA), SUFU, sucrose non-fermenting 5 (SNF5), cullin-3 (CUL3), p66β, β-TRCP and Itch. Patched (PTCH) is shuttled out of the cilium and cannot inhibit SMO in the presence of HH, and HH binding promotes a conformational change in SMO. However, PTCH inhibits SMO signaling independent of HH ligand binding. The pathways interacting with the HH pathway, including the transforming growth factor β (TGF-β) pathway, epidermal growth factor (EGF) pathway and WNT pathway, are shown in green. HH inhibitors that have been effective in treating gastrointestinal tumors include isoflavone,, imiquimod and 5E1. SMO inhibitors that have been effective in treating gastrointestinal tumors include vismodegib,,, vitamin D3, , , BMS-833923, TAK-441, saridegib, itraconazole, , , miR-218, , , MS-0022, cyclopamine,, and KAAD-cyclopamine. GLI inhibitors that have been effective in treating gastrointestinal tumors include curcumin, , , resveratrol,, epigallocatechin-3-gallatel,, arsenic trioxide, , , GANT 61, , , zerumbone, sodium arsenite and AY9944. Dark blue represents the type of tumor that the inhibitor is effective in. The arrows indicate progress. CC, colorectal cancer; GC, gastric cancer; BMP, bone morphogenetic protein; FOXM1, forkhead box protein M1; VEGF, vascular endothelial growth factor; MAPK, mitogen-activated protein kinase; TCF/LEF1, T-cell factor/lymphoid enhancer factor1; GSK-3β, glycogen synthase kinase-3β; HIP1, Huntingtin-interacting protein 1; BMI-1, B cell-specific Moloney murine leukemia virus insertion region-1; Ref, reference.
